methanol oxidation to formaldehyde IV (MetaCyc pathway; reactions matched in BKMS-react)

1. methanol + O2 = methanal + H2O2
   enzyme: alcohol oxidase (EC 1.1.3.13); cholesterol oxidase (EC 1.1.3.6)
   note: natural substrates
   ids: KEGG R00608; MetaCyc METHANOL-OXIDASE-RXN; BRENDA BS188877
2. 2 H2O2 = O2 + 2 H2O
   enzyme: no enzyme assigned; chloride peroxidase (EC 1.11.1.10); catalase-peroxidase (EC 1.11.1.21) [Escherichia coli K-12 katG]; catalase (EC 1.11.1.6) [Homo sapiens CAT; Mus musculus Cat; Saccharomyces cerevisiae S288C CTA1, CTT1; Escherichia coli K-12 katE; Arabidopsis thaliana CAT1, CAT2, CAT3; Bacillus subtilis subsp. subtilis str. 168 katA, katE, katX, ydbD]; tyrosinase (EC 1.14.18.1) [Homo sapiens TYR; Mus musculus Tyr]
   note: natural substrates
   ids: KEGG R00009; MetaCyc CATAL-RXN,TRANS-RXN0-474; SABIO-RK 373; BRENDA BR40494
Gene names in square brackets are Swiss-Prot proteins with that EC number.